LPS lipid A biosynthesis in Janthinobacterium sp. (strain Marseille) (Minibacterium massiliensis)

Class: Bacterial outer membrane biogenesis

Member: Bifunctional protein GlmU, gene glmU (mma_3441), UniProt A6T3N4, EC 2.7.7.23, 2.3.1.157
  alpha-D-glucosamine 1-phosphate + acetyl-CoA = N-acetyl-alpha-D-glucosamine 1-phosphate + CoA + H(+) [RHEA:13725]
  N-acetyl-alpha-D-glucosamine 1-phosphate + UTP + H(+) = UDP-N-acetyl-alpha-D-glucosamine + diphosphate [RHEA:13509]
  Cofactors: Mg(2+)
  Location: Cytoplasm
  Function: Catalyzes the last two sequential reactions in the de novo biosynthetic pathway for UDP-N-acetylglucosamine (UDP-GlcNAc). The C-terminal domain catalyzes the transfer of acetyl group from acetyl coenzyme A to glucosamine-1-phosphate (GlcN-1-P) to produce N-acetylglucosamine-1-phosphate (GlcNAc-1-P), which is converted into UDP-GlcNAc by the transfer of uridine 5-monophosphate (from uridine 5-triphosphate), a reaction catalyzed by the N-terminal domain.
  Evidence for the pathway: by sequence model
Member: UDP-3-O-acylglucosamine N-acyltransferase, gene lpxD (mma_2048), UniProt A6SZP1, EC 2.3.1.191
  a UDP-3-O-[(3R)-3-hydroxyacyl]-alpha-D-glucosamine + a (3R)-hydroxyacyl-[ACP] = a UDP-2-N,3-O-bis[(3R)-3-hydroxyacyl]-alpha-D-glucosamine + holo-[ACP] + H(+) [RHEA:53836]
  Function: Catalyzes the N-acylation of UDP-3-O-acylglucosamine using 3-hydroxyacyl-ACP as the acyl donor. Is involved in the biosynthesis of lipid A, a phosphorylated glycolipid that anchors the lipopolysaccharide to the outer membrane of the cell.
  Evidence for the pathway: by sequence model
